P2Y receptor activation in red blood cells
P2X and P2Y receptor signaling in red blood cells. Ronald Sluyter. Front Mol Biosci. 2015;2:60. PMC4623207, Figure 2

P2Y receptor activation in red blood cells. (A) Plasmodium malarial parasite infection of red blood cells causes oxidative stress to induce adenosine triphosphate (ATP) release, which activates P2Y1 receptors to open an osmolyte permeability pathway (OPP) to facilitate parasite growth by supplying incoming nutrients and removing outgoing metabolic waste products. (B) Cellular stress (acidosis, adrenaline, hypoxia, or shear force) of red blood cells increases intracellular cyclic adenosine monophosphate (cAMP) to cause ATP release. Released ATP can be degraded by ectonucleotidases (NTPDases) to adenosine diphosphate (ADP), which then activates P2Y13 receptors to reduce cAMP and prevent further ATP release.

Possible Homo sapiens genes, matched automatically to the figure's text: P2RY13, P2RY1, WDTC1
